F-type ATPase, eukaryotes
KEGG module M00158
Class: Pathway modules > Energy metabolism > ATP synthesis

Reaction steps
(1) ADP + Orthophosphate => ATP + H2O. ATP + H2O <=> ADP + Orthophosphate (R00086, EC 3.6.1.15, 3.6.1.5, 3.6.1.8).

Required orthologs, block by block
(1) complex of F-type H+-transporting ATPase subunit alpha (ATPeF1A, ATP5A1, K02132) + F-type H+-transporting ATPase subunit beta (ATPeF1B, ATP5B, K02133) + F-type H+-transporting ATPase subunit gamma (ATPeF1G, ATP5C1, K02136) + F-type H+-transporting ATPase subunit delta (ATPeF1D, ATP5D, K02134) + F-type H+-transporting ATPase subunit epsilon (ATPeF1E, ATP5E, K02135) + F-type H+-transporting ATPase subunit O (ATPeF0O, ATP5O, K02137) + F-type H+-transporting ATPase subunit a (ATPeF0A, MTATP6, K02126) + F-type H+-transporting ATPase subunit b (ATPeF0B, ATP5F1, K02127) + F-type H+-transporting ATPase subunit c (ATPeF0C, ATP5G, K02128) + F-type H+-transporting ATPase subunit d (ATPeF0D, ATP5H, K02138) + [F-type H+-transporting ATPase subunit e (ATPeF0E, ATP5I, K02129) or F-type H+-transporting ATP synthase subunit e (TIM11, ATP21, K01549)] + [F-type H+-transporting ATPase subunit f (ATPeF0F, ATP5J2, K02130) or F-type H+-transporting ATPase subunit f (ATPeFF, ATP17, K02139)] + F-type H+-transporting ATPase subunit g (ATPeFG, ATP5L, K02140) + [F-type H+-transporting ATPase subunit h (ATPeFH, ATP14, K02141) or F-type H+-transporting ATPase subunit 6 (ATPeF0F6, ATP5J, K02131)] + optionally F-type H+-transporting ATPase subunit j (ATPeFJ, ATP18, K02142) + optionally F-type H+-transporting ATPase subunit k (ATPeFK, ATP19, K02143) + F-type H+-transporting ATPase subunit 8 (ATPeF08, MTATP8, K02125)

Logical definition
K02132+K02133+K02136+K02134+K02135+K02137+K02126+K02127+K02128+K02138+(K02129,K01549)+(K02130,K02139)+K02140+(K02141,K02131)-K02142-K02143+K02125

Organisms with the complete set
217 genomes: Animals 199, Fungi 18
Including Homo sapiens (human), Mus musculus (house mouse), Drosophila melanogaster (fruit fly), Saccharomyces cerevisiae (budding yeast)

Pathways
Oxidative phosphorylation (map00190)
Metabolic pathways (map01100)

References
Ackerman SH and Tzagoloff A. Function, structure, and biogenesis of mitochondrial ATP synthase. Prog Nucleic Acid Res Mol Biol 80:95-133 (2005) doi:10.1016/S0079-6603(05)80003-0
